Intracellular signaling cascades activated by interaction of BDNF isoforms with its receptors
Neurotrophic Factor BDNF, Physiological Functions and Therapeutic Potential in Depression, Neurodegeneration and Brain Cancer. Luca Colucci-D’Amato, et al. Int J Mol Sci. 2020 Oct;21(20):7777. PMC7589016, F2

Intracellular signaling cascades activated by interaction of BDNF isoforms with its receptors. proBDNF and mBDNF bind to different receptors, respectively. The mBDNF isoform exhibits highest affinity for the tyrosine kinase B receptor (TrkB) receptor, which when stimulated undergoes homodimerization and autophosphorylation, but also binds the low affinity neurotrophin receptor p75NTR. The interaction between the TrkB receptor and the p75NTR receptor in a complex increases the ligand binding affinity to BDNF. Sortilin is considered a co-receptor for p75NTR. The proBDNF isoform, consisting of two sequences (pro-domain and mature domain), interacts with specific receptors, sortilin and p75NTR, respectively. The binding of proBDNF to a p75NTR/sortilin-complex induces signaling pathways that are specific for proBDNF. The binding of proBDNF in combination with sortilin causes the involvement of neurotrophin receptor-interacting factor (NRIF), tumor necrosis factor receptor-associated factor 6 (TRAF6), and neurotrophin receptor-interacting MAGE homologue (NRAGE) proteins. This pathway activates the JNK-associated pathway that promotes programmed cell death, or the receptor-interacting serine/threonine-protein kinase 2 (RIP2) /TRAF6-mediated pathway is initiated. Multi-subunit IκB kinase (IKK) phosphorylates (orange dot) the inhibitor of kB (IkB) protein, which results in dissociation of IkB from NF-κB. The activated nuclear factor kappa B (NF-kB) is then translocated into the nucleus where it binds to specific sequences of DNA and promotes neuronal survival and maintenance. In addition, p75NTR interacts with the Rho family of proteins, whose activation mediates the activity of Rho-associated protein kinase (ROCK), which subsequently leads to activation of the AKT pathway, involved in cytoskeletal remodeling. The mBDNF/TrkB receptor complex triggers signaling pathways associated with activation of phosphatidylinositol 3-kinase (PI3K), phospholipase C gamma (PLC-γ), and GTP-ases of the Rho family, involved in survival, plasticity and neurite outgrowth, transcription regulation, and synaptic plasticity.

Possible Homo sapiens genes, matched automatically to the figure's text: TRAF6, RHOA, PDK1, PTEN
